4-(5-benzo(1,3)dioxol-5-yl-4-pyridin-2-yl-1H-imidazol-2-yl)benzamide (part 106 of 119)
Homo sapiens, Comparative Toxicogenomics Database, MeSH C459179

- [NOG protein co-treated with Valproic Acid co-treated with dorsomorphin co-treated with 4-(5-benzo(1,3)dioxol-5-yl-4-pyridin-2-yl-1H-imidazol-2-yl)benzamide] results in decreased expression of PPIL6 mRNA (PMID 27188386)
- [NOG protein co-treated with Valproic Acid co-treated with dorsomorphin co-treated with 4-(5-benzo(1,3)dioxol-5-yl-4-pyridin-2-yl-1H-imidazol-2-yl)benzamide] results in decreased expression of PPM1A mRNA (PMID 27188386)
- [NOG protein co-treated with Valproic Acid co-treated with dorsomorphin co-treated with 4-(5-benzo(1,3)dioxol-5-yl-4-pyridin-2-yl-1H-imidazol-2-yl)benzamide] results in decreased expression of PPOX mRNA (PMID 27188386)
- [NOG protein co-treated with Valproic Acid co-treated with dorsomorphin co-treated with 4-(5-benzo(1,3)dioxol-5-yl-4-pyridin-2-yl-1H-imidazol-2-yl)benzamide] results in decreased expression of PPP1R17 mRNA (PMID 27188386)
- [NOG protein co-treated with Valproic Acid co-treated with dorsomorphin co-treated with 4-(5-benzo(1,3)dioxol-5-yl-4-pyridin-2-yl-1H-imidazol-2-yl)benzamide] results in decreased expression of PPP1R3E mRNA (PMID 27188386)
- [NOG protein co-treated with Valproic Acid co-treated with dorsomorphin co-treated with 4-(5-benzo(1,3)dioxol-5-yl-4-pyridin-2-yl-1H-imidazol-2-yl)benzamide] results in decreased expression of PPP1R9A mRNA (PMID 27188386)
- [NOG protein co-treated with Valproic Acid co-treated with dorsomorphin co-treated with 4-(5-benzo(1,3)dioxol-5-yl-4-pyridin-2-yl-1H-imidazol-2-yl)benzamide] results in decreased expression of PPP2R5E mRNA (PMID 27188386)
- [NOG protein co-treated with Valproic Acid co-treated with dorsomorphin co-treated with 4-(5-benzo(1,3)dioxol-5-yl-4-pyridin-2-yl-1H-imidazol-2-yl)benzamide] results in decreased expression of PPP4R2 mRNA (PMID 27188386)
- [NOG protein co-treated with Valproic Acid co-treated with dorsomorphin co-treated with 4-(5-benzo(1,3)dioxol-5-yl-4-pyridin-2-yl-1H-imidazol-2-yl)benzamide] results in decreased expression of PPP5D1P mRNA (PMID 27188386)
- [NOG protein co-treated with Valproic Acid co-treated with dorsomorphin co-treated with 4-(5-benzo(1,3)dioxol-5-yl-4-pyridin-2-yl-1H-imidazol-2-yl)benzamide] results in decreased expression of PRDM16 mRNA (PMID 27188386)
- [NOG protein co-treated with Valproic Acid co-treated with dorsomorphin co-treated with 4-(5-benzo(1,3)dioxol-5-yl-4-pyridin-2-yl-1H-imidazol-2-yl)benzamide] results in decreased expression of PRELID3A mRNA (PMID 27188386)
- [NOG protein co-treated with Valproic Acid co-treated with dorsomorphin co-treated with 4-(5-benzo(1,3)dioxol-5-yl-4-pyridin-2-yl-1H-imidazol-2-yl)benzamide] results in decreased expression of PRKACB mRNA (PMID 27188386)
- [NOG protein co-treated with Valproic Acid co-treated with dorsomorphin co-treated with 4-(5-benzo(1,3)dioxol-5-yl-4-pyridin-2-yl-1H-imidazol-2-yl)benzamide] results in decreased expression of PRMT1 mRNA (PMID 27188386)
- [NOG protein co-treated with Valproic Acid co-treated with dorsomorphin co-treated with 4-(5-benzo(1,3)dioxol-5-yl-4-pyridin-2-yl-1H-imidazol-2-yl)benzamide] results in decreased expression of PROCA1 mRNA (PMID 27188386)
- [NOG protein co-treated with Valproic Acid co-treated with dorsomorphin co-treated with 4-(5-benzo(1,3)dioxol-5-yl-4-pyridin-2-yl-1H-imidazol-2-yl)benzamide] results in decreased expression of PROK2 mRNA (PMID 27188386)
- [NOG protein co-treated with Valproic Acid co-treated with dorsomorphin co-treated with 4-(5-benzo(1,3)dioxol-5-yl-4-pyridin-2-yl-1H-imidazol-2-yl)benzamide] results in decreased expression of PRORSD1P mRNA (PMID 27188386)
- [NOG protein co-treated with Valproic Acid co-treated with dorsomorphin co-treated with 4-(5-benzo(1,3)dioxol-5-yl-4-pyridin-2-yl-1H-imidazol-2-yl)benzamide] results in decreased expression of PRR14L mRNA (PMID 27188386)
- [NOG protein co-treated with Valproic Acid co-treated with dorsomorphin co-treated with 4-(5-benzo(1,3)dioxol-5-yl-4-pyridin-2-yl-1H-imidazol-2-yl)benzamide] results in decreased expression of PRRG3 mRNA (PMID 27188386)
- [NOG protein co-treated with Valproic Acid co-treated with dorsomorphin co-treated with 4-(5-benzo(1,3)dioxol-5-yl-4-pyridin-2-yl-1H-imidazol-2-yl)benzamide] results in decreased expression of PRRT1 mRNA (PMID 27188386)
- [NOG protein co-treated with Valproic Acid co-treated with dorsomorphin co-treated with 4-(5-benzo(1,3)dioxol-5-yl-4-pyridin-2-yl-1H-imidazol-2-yl)benzamide] results in decreased expression of PRSS23 mRNA (PMID 27188386)
- [NOG protein co-treated with Valproic Acid co-treated with dorsomorphin co-treated with 4-(5-benzo(1,3)dioxol-5-yl-4-pyridin-2-yl-1H-imidazol-2-yl)benzamide] results in decreased expression of PRUNE2 mRNA (PMID 27188386)
- [NOG protein co-treated with Valproic Acid co-treated with dorsomorphin co-treated with 4-(5-benzo(1,3)dioxol-5-yl-4-pyridin-2-yl-1H-imidazol-2-yl)benzamide] results in decreased expression of PRXL2A mRNA (PMID 27188386)
- [NOG protein co-treated with Valproic Acid co-treated with dorsomorphin co-treated with 4-(5-benzo(1,3)dioxol-5-yl-4-pyridin-2-yl-1H-imidazol-2-yl)benzamide] results in decreased expression of PSMA3-AS1 mRNA (PMID 27188386)
- [NOG protein co-treated with Valproic Acid co-treated with dorsomorphin co-treated with 4-(5-benzo(1,3)dioxol-5-yl-4-pyridin-2-yl-1H-imidazol-2-yl)benzamide] results in decreased expression of PSMD11 mRNA (PMID 27188386)
- [NOG protein co-treated with Valproic Acid co-treated with dorsomorphin co-treated with 4-(5-benzo(1,3)dioxol-5-yl-4-pyridin-2-yl-1H-imidazol-2-yl)benzamide] results in decreased expression of PSTK mRNA (PMID 27188386)
- [NOG protein co-treated with Valproic Acid co-treated with dorsomorphin co-treated with 4-(5-benzo(1,3)dioxol-5-yl-4-pyridin-2-yl-1H-imidazol-2-yl)benzamide] results in decreased expression of PTBP1 mRNA (PMID 27188386)
- [NOG protein co-treated with Valproic Acid co-treated with dorsomorphin co-treated with 4-(5-benzo(1,3)dioxol-5-yl-4-pyridin-2-yl-1H-imidazol-2-yl)benzamide] results in decreased expression of PTCH1 mRNA (PMID 27188386)
- [NOG protein co-treated with Valproic Acid co-treated with dorsomorphin co-treated with 4-(5-benzo(1,3)dioxol-5-yl-4-pyridin-2-yl-1H-imidazol-2-yl)benzamide] results in decreased expression of PTGIS mRNA (PMID 27188386)
- [NOG protein co-treated with Valproic Acid co-treated with dorsomorphin co-treated with 4-(5-benzo(1,3)dioxol-5-yl-4-pyridin-2-yl-1H-imidazol-2-yl)benzamide] results in decreased expression of PTGR2 mRNA (PMID 27188386)
- [NOG protein co-treated with Valproic Acid co-treated with dorsomorphin co-treated with 4-(5-benzo(1,3)dioxol-5-yl-4-pyridin-2-yl-1H-imidazol-2-yl)benzamide] results in decreased expression of PTGR3 mRNA (PMID 27188386)
- [NOG protein co-treated with Valproic Acid co-treated with dorsomorphin co-treated with 4-(5-benzo(1,3)dioxol-5-yl-4-pyridin-2-yl-1H-imidazol-2-yl)benzamide] results in decreased expression of PTK2 mRNA (PMID 27188386)
- [NOG protein co-treated with Valproic Acid co-treated with dorsomorphin co-treated with 4-(5-benzo(1,3)dioxol-5-yl-4-pyridin-2-yl-1H-imidazol-2-yl)benzamide] results in decreased expression of PTP4A3 mRNA (PMID 27188386)
- [NOG protein co-treated with Valproic Acid co-treated with dorsomorphin co-treated with 4-(5-benzo(1,3)dioxol-5-yl-4-pyridin-2-yl-1H-imidazol-2-yl)benzamide] results in decreased expression of PTPN13 mRNA (PMID 27188386)
- [NOG protein co-treated with Valproic Acid co-treated with dorsomorphin co-treated with 4-(5-benzo(1,3)dioxol-5-yl-4-pyridin-2-yl-1H-imidazol-2-yl)benzamide] results in decreased expression of PTPN21 mRNA (PMID 27188386)
- [NOG protein co-treated with Valproic Acid co-treated with dorsomorphin co-treated with 4-(5-benzo(1,3)dioxol-5-yl-4-pyridin-2-yl-1H-imidazol-2-yl)benzamide] results in decreased expression of PTPN5 mRNA (PMID 27188386)
- [NOG protein co-treated with Valproic Acid co-treated with dorsomorphin co-treated with 4-(5-benzo(1,3)dioxol-5-yl-4-pyridin-2-yl-1H-imidazol-2-yl)benzamide] results in decreased expression of PTPRD mRNA (PMID 27188386)
- [NOG protein co-treated with Valproic Acid co-treated with dorsomorphin co-treated with 4-(5-benzo(1,3)dioxol-5-yl-4-pyridin-2-yl-1H-imidazol-2-yl)benzamide] results in decreased expression of PTPRJ mRNA (PMID 27188386)
- [NOG protein co-treated with Valproic Acid co-treated with dorsomorphin co-treated with 4-(5-benzo(1,3)dioxol-5-yl-4-pyridin-2-yl-1H-imidazol-2-yl)benzamide] results in decreased expression of PTPRN2 mRNA (PMID 27188386)
- [NOG protein co-treated with Valproic Acid co-treated with dorsomorphin co-treated with 4-(5-benzo(1,3)dioxol-5-yl-4-pyridin-2-yl-1H-imidazol-2-yl)benzamide] results in decreased expression of PTPRS mRNA (PMID 27188386)
- [NOG protein co-treated with Valproic Acid co-treated with dorsomorphin co-treated with 4-(5-benzo(1,3)dioxol-5-yl-4-pyridin-2-yl-1H-imidazol-2-yl)benzamide] results in decreased expression of PTPRZ1 mRNA (PMID 27188386)
- [NOG protein co-treated with Valproic Acid co-treated with dorsomorphin co-treated with 4-(5-benzo(1,3)dioxol-5-yl-4-pyridin-2-yl-1H-imidazol-2-yl)benzamide] results in decreased expression of PTX3 mRNA (PMID 27188386)
- [NOG protein co-treated with Valproic Acid co-treated with dorsomorphin co-treated with 4-(5-benzo(1,3)dioxol-5-yl-4-pyridin-2-yl-1H-imidazol-2-yl)benzamide] results in decreased expression of PURG mRNA (PMID 27188386)
- [NOG protein co-treated with Valproic Acid co-treated with dorsomorphin co-treated with 4-(5-benzo(1,3)dioxol-5-yl-4-pyridin-2-yl-1H-imidazol-2-yl)benzamide] results in decreased expression of PWWP3A mRNA (PMID 27188386)
- [NOG protein co-treated with Valproic Acid co-treated with dorsomorphin co-treated with 4-(5-benzo(1,3)dioxol-5-yl-4-pyridin-2-yl-1H-imidazol-2-yl)benzamide] results in decreased expression of PYCR2 mRNA (PMID 27188386)
- [NOG protein co-treated with Valproic Acid co-treated with dorsomorphin co-treated with 4-(5-benzo(1,3)dioxol-5-yl-4-pyridin-2-yl-1H-imidazol-2-yl)benzamide] results in decreased expression of R3HDM2 mRNA (PMID 27188386)
- [NOG protein co-treated with Valproic Acid co-treated with dorsomorphin co-treated with 4-(5-benzo(1,3)dioxol-5-yl-4-pyridin-2-yl-1H-imidazol-2-yl)benzamide] results in decreased expression of RAB11FIP3 mRNA (PMID 27188386)
- [NOG protein co-treated with Valproic Acid co-treated with dorsomorphin co-treated with 4-(5-benzo(1,3)dioxol-5-yl-4-pyridin-2-yl-1H-imidazol-2-yl)benzamide] results in decreased expression of RAB18 mRNA (PMID 27188386)
- [NOG protein co-treated with Valproic Acid co-treated with dorsomorphin co-treated with 4-(5-benzo(1,3)dioxol-5-yl-4-pyridin-2-yl-1H-imidazol-2-yl)benzamide] results in decreased expression of RAB33A mRNA (PMID 27188386)
- [NOG protein co-treated with Valproic Acid co-treated with dorsomorphin co-treated with 4-(5-benzo(1,3)dioxol-5-yl-4-pyridin-2-yl-1H-imidazol-2-yl)benzamide] results in decreased expression of RABGEF1 mRNA (PMID 27188386)
- [NOG protein co-treated with Valproic Acid co-treated with dorsomorphin co-treated with 4-(5-benzo(1,3)dioxol-5-yl-4-pyridin-2-yl-1H-imidazol-2-yl)benzamide] results in decreased expression of RAD54B mRNA (PMID 27188386)
- [NOG protein co-treated with Valproic Acid co-treated with dorsomorphin co-treated with 4-(5-benzo(1,3)dioxol-5-yl-4-pyridin-2-yl-1H-imidazol-2-yl)benzamide] results in decreased expression of RANBP17 mRNA (PMID 27188386)
- [NOG protein co-treated with Valproic Acid co-treated with dorsomorphin co-treated with 4-(5-benzo(1,3)dioxol-5-yl-4-pyridin-2-yl-1H-imidazol-2-yl)benzamide] results in decreased expression of RARRES1 mRNA (PMID 27188386)
- [NOG protein co-treated with Valproic Acid co-treated with dorsomorphin co-treated with 4-(5-benzo(1,3)dioxol-5-yl-4-pyridin-2-yl-1H-imidazol-2-yl)benzamide] results in decreased expression of RASA2 mRNA (PMID 27188386)
- [NOG protein co-treated with Valproic Acid co-treated with dorsomorphin co-treated with 4-(5-benzo(1,3)dioxol-5-yl-4-pyridin-2-yl-1H-imidazol-2-yl)benzamide] results in decreased expression of RASD1 mRNA (PMID 27188386)
- [NOG protein co-treated with Valproic Acid co-treated with dorsomorphin co-treated with 4-(5-benzo(1,3)dioxol-5-yl-4-pyridin-2-yl-1H-imidazol-2-yl)benzamide] results in decreased expression of RASSF10 mRNA (PMID 27188386)
- [NOG protein co-treated with Valproic Acid co-treated with dorsomorphin co-treated with 4-(5-benzo(1,3)dioxol-5-yl-4-pyridin-2-yl-1H-imidazol-2-yl)benzamide] results in decreased expression of RAX mRNA (PMID 27188386)
- [NOG protein co-treated with Valproic Acid co-treated with dorsomorphin co-treated with 4-(5-benzo(1,3)dioxol-5-yl-4-pyridin-2-yl-1H-imidazol-2-yl)benzamide] results in decreased expression of RB1-DT mRNA (PMID 27188386)
- [NOG protein co-treated with Valproic Acid co-treated with dorsomorphin co-treated with 4-(5-benzo(1,3)dioxol-5-yl-4-pyridin-2-yl-1H-imidazol-2-yl)benzamide] results in decreased expression of RBAK mRNA (PMID 27188386)
- [NOG protein co-treated with Valproic Acid co-treated with dorsomorphin co-treated with 4-(5-benzo(1,3)dioxol-5-yl-4-pyridin-2-yl-1H-imidazol-2-yl)benzamide] results in decreased expression of RBBP4 mRNA (PMID 27188386)
- [NOG protein co-treated with Valproic Acid co-treated with dorsomorphin co-treated with 4-(5-benzo(1,3)dioxol-5-yl-4-pyridin-2-yl-1H-imidazol-2-yl)benzamide] results in decreased expression of RBM12B mRNA (PMID 27188386)
- [NOG protein co-treated with Valproic Acid co-treated with dorsomorphin co-treated with 4-(5-benzo(1,3)dioxol-5-yl-4-pyridin-2-yl-1H-imidazol-2-yl)benzamide] results in decreased expression of RBM12 mRNA (PMID 27188386)
- [NOG protein co-treated with Valproic Acid co-treated with dorsomorphin co-treated with 4-(5-benzo(1,3)dioxol-5-yl-4-pyridin-2-yl-1H-imidazol-2-yl)benzamide] results in decreased expression of RBM24 mRNA (PMID 27188386)
- [NOG protein co-treated with Valproic Acid co-treated with dorsomorphin co-treated with 4-(5-benzo(1,3)dioxol-5-yl-4-pyridin-2-yl-1H-imidazol-2-yl)benzamide] results in decreased expression of RBM25 mRNA (PMID 27188386)
- [NOG protein co-treated with Valproic Acid co-treated with dorsomorphin co-treated with 4-(5-benzo(1,3)dioxol-5-yl-4-pyridin-2-yl-1H-imidazol-2-yl)benzamide] results in decreased expression of RBM26 mRNA (PMID 27188386)
- [NOG protein co-treated with Valproic Acid co-treated with dorsomorphin co-treated with 4-(5-benzo(1,3)dioxol-5-yl-4-pyridin-2-yl-1H-imidazol-2-yl)benzamide] results in decreased expression of RBM8A mRNA (PMID 27188386)
- [NOG protein co-treated with Valproic Acid co-treated with dorsomorphin co-treated with 4-(5-benzo(1,3)dioxol-5-yl-4-pyridin-2-yl-1H-imidazol-2-yl)benzamide] results in decreased expression of RCBTB2 mRNA (PMID 27188386)
- [NOG protein co-treated with Valproic Acid co-treated with dorsomorphin co-treated with 4-(5-benzo(1,3)dioxol-5-yl-4-pyridin-2-yl-1H-imidazol-2-yl)benzamide] results in decreased expression of RCOR2 mRNA (PMID 27188386)
- [NOG protein co-treated with Valproic Acid co-treated with dorsomorphin co-treated with 4-(5-benzo(1,3)dioxol-5-yl-4-pyridin-2-yl-1H-imidazol-2-yl)benzamide] results in decreased expression of RDM1 mRNA (PMID 27188386)
- [NOG protein co-treated with Valproic Acid co-treated with dorsomorphin co-treated with 4-(5-benzo(1,3)dioxol-5-yl-4-pyridin-2-yl-1H-imidazol-2-yl)benzamide] results in decreased expression of RELB mRNA (PMID 27188386)
- [NOG protein co-treated with Valproic Acid co-treated with dorsomorphin co-treated with 4-(5-benzo(1,3)dioxol-5-yl-4-pyridin-2-yl-1H-imidazol-2-yl)benzamide] results in decreased expression of RERE mRNA (PMID 27188386)
- [NOG protein co-treated with Valproic Acid co-treated with dorsomorphin co-treated with 4-(5-benzo(1,3)dioxol-5-yl-4-pyridin-2-yl-1H-imidazol-2-yl)benzamide] results in decreased expression of REXO6P mRNA (PMID 27188386)
- [NOG protein co-treated with Valproic Acid co-treated with dorsomorphin co-treated with 4-(5-benzo(1,3)dioxol-5-yl-4-pyridin-2-yl-1H-imidazol-2-yl)benzamide] results in decreased expression of RFFL mRNA (PMID 27188386)
- [NOG protein co-treated with Valproic Acid co-treated with dorsomorphin co-treated with 4-(5-benzo(1,3)dioxol-5-yl-4-pyridin-2-yl-1H-imidazol-2-yl)benzamide] results in decreased expression of RFPL2 mRNA (PMID 27188386)
- [NOG protein co-treated with Valproic Acid co-treated with dorsomorphin co-treated with 4-(5-benzo(1,3)dioxol-5-yl-4-pyridin-2-yl-1H-imidazol-2-yl)benzamide] results in decreased expression of RFPL3 mRNA (PMID 27188386)
- [NOG protein co-treated with Valproic Acid co-treated with dorsomorphin co-treated with 4-(5-benzo(1,3)dioxol-5-yl-4-pyridin-2-yl-1H-imidazol-2-yl)benzamide] results in decreased expression of RFPL3S mRNA (PMID 27188386)
- [NOG protein co-treated with Valproic Acid co-treated with dorsomorphin co-treated with 4-(5-benzo(1,3)dioxol-5-yl-4-pyridin-2-yl-1H-imidazol-2-yl)benzamide] results in decreased expression of RFX3 mRNA (PMID 27188386)
- [NOG protein co-treated with Valproic Acid co-treated with dorsomorphin co-treated with 4-(5-benzo(1,3)dioxol-5-yl-4-pyridin-2-yl-1H-imidazol-2-yl)benzamide] results in decreased expression of RGMA mRNA (PMID 27188386)
- [NOG protein co-treated with Valproic Acid co-treated with dorsomorphin co-treated with 4-(5-benzo(1,3)dioxol-5-yl-4-pyridin-2-yl-1H-imidazol-2-yl)benzamide] results in decreased expression of RHNO1 mRNA (PMID 27188386)
- [NOG protein co-treated with Valproic Acid co-treated with dorsomorphin co-treated with 4-(5-benzo(1,3)dioxol-5-yl-4-pyridin-2-yl-1H-imidazol-2-yl)benzamide] results in decreased expression of RHOBTB1 mRNA (PMID 27188386)
- [NOG protein co-treated with Valproic Acid co-treated with dorsomorphin co-treated with 4-(5-benzo(1,3)dioxol-5-yl-4-pyridin-2-yl-1H-imidazol-2-yl)benzamide] results in decreased expression of RHOU mRNA (PMID 27188386)
- [NOG protein co-treated with Valproic Acid co-treated with dorsomorphin co-treated with 4-(5-benzo(1,3)dioxol-5-yl-4-pyridin-2-yl-1H-imidazol-2-yl)benzamide] results in decreased expression of RIMKLB mRNA (PMID 27188386)
- [NOG protein co-treated with Valproic Acid co-treated with dorsomorphin co-treated with 4-(5-benzo(1,3)dioxol-5-yl-4-pyridin-2-yl-1H-imidazol-2-yl)benzamide] results in decreased expression of RIPPLY1 mRNA (PMID 27188386)
- [NOG protein co-treated with Valproic Acid co-treated with dorsomorphin co-treated with 4-(5-benzo(1,3)dioxol-5-yl-4-pyridin-2-yl-1H-imidazol-2-yl)benzamide] results in decreased expression of RIT1 mRNA (PMID 27188386)
- [NOG protein co-treated with Valproic Acid co-treated with dorsomorphin co-treated with 4-(5-benzo(1,3)dioxol-5-yl-4-pyridin-2-yl-1H-imidazol-2-yl)benzamide] results in decreased expression of RMC1 mRNA (PMID 27188386)
- [NOG protein co-treated with Valproic Acid co-treated with dorsomorphin co-treated with 4-(5-benzo(1,3)dioxol-5-yl-4-pyridin-2-yl-1H-imidazol-2-yl)benzamide] results in decreased expression of RMP64 mRNA (PMID 27188386)
- [NOG protein co-treated with Valproic Acid co-treated with dorsomorphin co-treated with 4-(5-benzo(1,3)dioxol-5-yl-4-pyridin-2-yl-1H-imidazol-2-yl)benzamide] results in decreased expression of RMST mRNA (PMID 27188386)
- [NOG protein co-treated with Valproic Acid co-treated with dorsomorphin co-treated with 4-(5-benzo(1,3)dioxol-5-yl-4-pyridin-2-yl-1H-imidazol-2-yl)benzamide] results in decreased expression of RND1 mRNA (PMID 27188386)
- [NOG protein co-treated with Valproic Acid co-treated with dorsomorphin co-treated with 4-(5-benzo(1,3)dioxol-5-yl-4-pyridin-2-yl-1H-imidazol-2-yl)benzamide] results in decreased expression of RND2 mRNA (PMID 27188386)
- [NOG protein co-treated with Valproic Acid co-treated with dorsomorphin co-treated with 4-(5-benzo(1,3)dioxol-5-yl-4-pyridin-2-yl-1H-imidazol-2-yl)benzamide] results in decreased expression of RNF130 mRNA (PMID 27188386)
- [NOG protein co-treated with Valproic Acid co-treated with dorsomorphin co-treated with 4-(5-benzo(1,3)dioxol-5-yl-4-pyridin-2-yl-1H-imidazol-2-yl)benzamide] results in decreased expression of RNF44 mRNA (PMID 27188386)
- [NOG protein co-treated with Valproic Acid co-treated with dorsomorphin co-treated with 4-(5-benzo(1,3)dioxol-5-yl-4-pyridin-2-yl-1H-imidazol-2-yl)benzamide] results in decreased expression of RNFT2 mRNA (PMID 27188386)
- [NOG protein co-treated with Valproic Acid co-treated with dorsomorphin co-treated with 4-(5-benzo(1,3)dioxol-5-yl-4-pyridin-2-yl-1H-imidazol-2-yl)benzamide] results in decreased expression of RNLS mRNA (PMID 27188386)
- [NOG protein co-treated with Valproic Acid co-treated with dorsomorphin co-treated with 4-(5-benzo(1,3)dioxol-5-yl-4-pyridin-2-yl-1H-imidazol-2-yl)benzamide] results in decreased expression of RNPC3 mRNA (PMID 27188386)
- [NOG protein co-treated with Valproic Acid co-treated with dorsomorphin co-treated with 4-(5-benzo(1,3)dioxol-5-yl-4-pyridin-2-yl-1H-imidazol-2-yl)benzamide] results in decreased expression of ROM1 mRNA (PMID 27188386)
- [NOG protein co-treated with Valproic Acid co-treated with dorsomorphin co-treated with 4-(5-benzo(1,3)dioxol-5-yl-4-pyridin-2-yl-1H-imidazol-2-yl)benzamide] results in decreased expression of RPAIN mRNA (PMID 27188386)
- [NOG protein co-treated with Valproic Acid co-treated with dorsomorphin co-treated with 4-(5-benzo(1,3)dioxol-5-yl-4-pyridin-2-yl-1H-imidazol-2-yl)benzamide] results in decreased expression of RPL31 mRNA (PMID 27188386)
- [NOG protein co-treated with Valproic Acid co-treated with dorsomorphin co-treated with 4-(5-benzo(1,3)dioxol-5-yl-4-pyridin-2-yl-1H-imidazol-2-yl)benzamide] results in decreased expression of RPL37 mRNA (PMID 27188386)
- [NOG protein co-treated with Valproic Acid co-treated with dorsomorphin co-treated with 4-(5-benzo(1,3)dioxol-5-yl-4-pyridin-2-yl-1H-imidazol-2-yl)benzamide] results in decreased expression of RPRD1A mRNA (PMID 27188386)
- [NOG protein co-treated with Valproic Acid co-treated with dorsomorphin co-treated with 4-(5-benzo(1,3)dioxol-5-yl-4-pyridin-2-yl-1H-imidazol-2-yl)benzamide] results in decreased expression of RPRD2 mRNA (PMID 27188386)
- [NOG protein co-treated with Valproic Acid co-treated with dorsomorphin co-treated with 4-(5-benzo(1,3)dioxol-5-yl-4-pyridin-2-yl-1H-imidazol-2-yl)benzamide] results in decreased expression of RPS15A mRNA (PMID 27188386)
- [NOG protein co-treated with Valproic Acid co-treated with dorsomorphin co-treated with 4-(5-benzo(1,3)dioxol-5-yl-4-pyridin-2-yl-1H-imidazol-2-yl)benzamide] results in decreased expression of RPS15 mRNA (PMID 27188386)
- [NOG protein co-treated with Valproic Acid co-treated with dorsomorphin co-treated with 4-(5-benzo(1,3)dioxol-5-yl-4-pyridin-2-yl-1H-imidazol-2-yl)benzamide] results in decreased expression of RSF1 mRNA (PMID 27188386)
- [NOG protein co-treated with Valproic Acid co-treated with dorsomorphin co-treated with 4-(5-benzo(1,3)dioxol-5-yl-4-pyridin-2-yl-1H-imidazol-2-yl)benzamide] results in decreased expression of RSPO2 mRNA (PMID 27188386)
- [NOG protein co-treated with Valproic Acid co-treated with dorsomorphin co-treated with 4-(5-benzo(1,3)dioxol-5-yl-4-pyridin-2-yl-1H-imidazol-2-yl)benzamide] results in decreased expression of RTN1 mRNA (PMID 27188386)
- [NOG protein co-treated with Valproic Acid co-treated with dorsomorphin co-treated with 4-(5-benzo(1,3)dioxol-5-yl-4-pyridin-2-yl-1H-imidazol-2-yl)benzamide] results in decreased expression of RTN4RL1 mRNA (PMID 27188386)
- [NOG protein co-treated with Valproic Acid co-treated with dorsomorphin co-treated with 4-(5-benzo(1,3)dioxol-5-yl-4-pyridin-2-yl-1H-imidazol-2-yl)benzamide] results in decreased expression of RWDD2A mRNA (PMID 27188386)
- [NOG protein co-treated with Valproic Acid co-treated with dorsomorphin co-treated with 4-(5-benzo(1,3)dioxol-5-yl-4-pyridin-2-yl-1H-imidazol-2-yl)benzamide] results in decreased expression of RYR3 mRNA (PMID 27188386)
- [NOG protein co-treated with Valproic Acid co-treated with dorsomorphin co-treated with 4-(5-benzo(1,3)dioxol-5-yl-4-pyridin-2-yl-1H-imidazol-2-yl)benzamide] results in decreased expression of S100PBP mRNA (PMID 27188386)
- [NOG protein co-treated with Valproic Acid co-treated with dorsomorphin co-treated with 4-(5-benzo(1,3)dioxol-5-yl-4-pyridin-2-yl-1H-imidazol-2-yl)benzamide] results in decreased expression of SALL1 mRNA (PMID 27188386)
- [NOG protein co-treated with Valproic Acid co-treated with dorsomorphin co-treated with 4-(5-benzo(1,3)dioxol-5-yl-4-pyridin-2-yl-1H-imidazol-2-yl)benzamide] results in decreased expression of SALL2 mRNA (PMID 27188386)
- [NOG protein co-treated with Valproic Acid co-treated with dorsomorphin co-treated with 4-(5-benzo(1,3)dioxol-5-yl-4-pyridin-2-yl-1H-imidazol-2-yl)benzamide] results in decreased expression of SALL3 mRNA (PMID 27188386)
- [NOG protein co-treated with Valproic Acid co-treated with dorsomorphin co-treated with 4-(5-benzo(1,3)dioxol-5-yl-4-pyridin-2-yl-1H-imidazol-2-yl)benzamide] results in decreased expression of SALL4 mRNA (PMID 27188386)
- [NOG protein co-treated with Valproic Acid co-treated with dorsomorphin co-treated with 4-(5-benzo(1,3)dioxol-5-yl-4-pyridin-2-yl-1H-imidazol-2-yl)benzamide] results in decreased expression of SAT2 mRNA (PMID 27188386)
- [NOG protein co-treated with Valproic Acid co-treated with dorsomorphin co-treated with 4-(5-benzo(1,3)dioxol-5-yl-4-pyridin-2-yl-1H-imidazol-2-yl)benzamide] results in decreased expression of SBNO1 mRNA (PMID 27188386)
- [NOG protein co-treated with Valproic Acid co-treated with dorsomorphin co-treated with 4-(5-benzo(1,3)dioxol-5-yl-4-pyridin-2-yl-1H-imidazol-2-yl)benzamide] results in decreased expression of SCAF4 mRNA (PMID 27188386)
- [NOG protein co-treated with Valproic Acid co-treated with dorsomorphin co-treated with 4-(5-benzo(1,3)dioxol-5-yl-4-pyridin-2-yl-1H-imidazol-2-yl)benzamide] results in decreased expression of SCAI mRNA (PMID 27188386)
- [NOG protein co-treated with Valproic Acid co-treated with dorsomorphin co-treated with 4-(5-benzo(1,3)dioxol-5-yl-4-pyridin-2-yl-1H-imidazol-2-yl)benzamide] results in decreased expression of SCARA3 mRNA (PMID 27188386)
- [NOG protein co-treated with Valproic Acid co-treated with dorsomorphin co-treated with 4-(5-benzo(1,3)dioxol-5-yl-4-pyridin-2-yl-1H-imidazol-2-yl)benzamide] results in decreased expression of SCCPDH mRNA (PMID 27188386)
- [NOG protein co-treated with Valproic Acid co-treated with dorsomorphin co-treated with 4-(5-benzo(1,3)dioxol-5-yl-4-pyridin-2-yl-1H-imidazol-2-yl)benzamide] results in decreased expression of SCOC-AS1 mRNA (PMID 27188386)
- [NOG protein co-treated with Valproic Acid co-treated with dorsomorphin co-treated with 4-(5-benzo(1,3)dioxol-5-yl-4-pyridin-2-yl-1H-imidazol-2-yl)benzamide] results in decreased expression of SCUBE2 mRNA (PMID 27188386)
- [NOG protein co-treated with Valproic Acid co-treated with dorsomorphin co-treated with 4-(5-benzo(1,3)dioxol-5-yl-4-pyridin-2-yl-1H-imidazol-2-yl)benzamide] results in decreased expression of SCUBE3 mRNA (PMID 27188386)
- [NOG protein co-treated with Valproic Acid co-treated with dorsomorphin co-treated with 4-(5-benzo(1,3)dioxol-5-yl-4-pyridin-2-yl-1H-imidazol-2-yl)benzamide] results in decreased expression of SCYL1 mRNA (PMID 27188386)
- [NOG protein co-treated with Valproic Acid co-treated with dorsomorphin co-treated with 4-(5-benzo(1,3)dioxol-5-yl-4-pyridin-2-yl-1H-imidazol-2-yl)benzamide] results in decreased expression of SDCBP2-AS1 mRNA (PMID 27188386)
- [NOG protein co-treated with Valproic Acid co-treated with dorsomorphin co-treated with 4-(5-benzo(1,3)dioxol-5-yl-4-pyridin-2-yl-1H-imidazol-2-yl)benzamide] results in decreased expression of SDHAF4 mRNA (PMID 27188386)
- [NOG protein co-treated with Valproic Acid co-treated with dorsomorphin co-treated with 4-(5-benzo(1,3)dioxol-5-yl-4-pyridin-2-yl-1H-imidazol-2-yl)benzamide] results in decreased expression of SDK2 mRNA (PMID 27188386)
- [NOG protein co-treated with Valproic Acid co-treated with dorsomorphin co-treated with 4-(5-benzo(1,3)dioxol-5-yl-4-pyridin-2-yl-1H-imidazol-2-yl)benzamide] results in decreased expression of SDSL mRNA (PMID 27188386)
- [NOG protein co-treated with Valproic Acid co-treated with dorsomorphin co-treated with 4-(5-benzo(1,3)dioxol-5-yl-4-pyridin-2-yl-1H-imidazol-2-yl)benzamide] results in decreased expression of SEC14L2 mRNA (PMID 27188386)
- [NOG protein co-treated with Valproic Acid co-treated with dorsomorphin co-treated with 4-(5-benzo(1,3)dioxol-5-yl-4-pyridin-2-yl-1H-imidazol-2-yl)benzamide] results in decreased expression of SEC24B-AS1 mRNA (PMID 27188386)
- [NOG protein co-treated with Valproic Acid co-treated with dorsomorphin co-treated with 4-(5-benzo(1,3)dioxol-5-yl-4-pyridin-2-yl-1H-imidazol-2-yl)benzamide] results in decreased expression of SEC61A2 mRNA (PMID 27188386)
- [NOG protein co-treated with Valproic Acid co-treated with dorsomorphin co-treated with 4-(5-benzo(1,3)dioxol-5-yl-4-pyridin-2-yl-1H-imidazol-2-yl)benzamide] results in decreased expression of SEMA3A mRNA (PMID 27188386)
- [NOG protein co-treated with Valproic Acid co-treated with dorsomorphin co-treated with 4-(5-benzo(1,3)dioxol-5-yl-4-pyridin-2-yl-1H-imidazol-2-yl)benzamide] results in decreased expression of SEMA3G mRNA (PMID 27188386)
- [NOG protein co-treated with Valproic Acid co-treated with dorsomorphin co-treated with 4-(5-benzo(1,3)dioxol-5-yl-4-pyridin-2-yl-1H-imidazol-2-yl)benzamide] results in decreased expression of SENP6 mRNA (PMID 27188386)
- [NOG protein co-treated with Valproic Acid co-treated with dorsomorphin co-treated with 4-(5-benzo(1,3)dioxol-5-yl-4-pyridin-2-yl-1H-imidazol-2-yl)benzamide] results in decreased expression of SENP8 mRNA (PMID 27188386)
- [NOG protein co-treated with Valproic Acid co-treated with dorsomorphin co-treated with 4-(5-benzo(1,3)dioxol-5-yl-4-pyridin-2-yl-1H-imidazol-2-yl)benzamide] results in decreased expression of SEPTIN7P2 mRNA (PMID 27188386)
